Action of cetuximab, encorafenib and binimetinib
Encorafenib, Binimetinib, and Cetuximab in BRAF V600E-Mutated Colorectal Cancer. Giandomenico Roviello, et al. Transl Oncol. 2020 Sep;13(9):100795. PMC7260582, F1

Mechanism of action of cetuximab, encorafenib and binimetinib. BRAF is a member of the RAF kinases group. RAF kinases generally promote the activation of the MAPK signaling pathway after the activating signal from RAS. In turn, RAF kinases activate by phosphorylation MEK 1 and MEK 2 (MEK kinases) that finally sustain ERK1 and ERK2 (ERK kinases) activation, resulting in phosphorylation of various cellular substrates with pivotal roles in cell survival and proliferation.

Automatic matches of the figure's words to Homo sapiens gene names (unchecked): HGF, EGF, EGFR, STAT3, MTOR
